One subsystem of iCHOv1_DG44, a genome-scale metabolic model of Cricetulus griseus: 67 reactions and 30 genes.
The model file names no subsystems; reactions are grouped by the subsystem or pathway that their identifiers have in BiGG, VMH, KEGG or MetaCyc, so a group may be only a fragment of its pathway.

1. Cytidylate kinase (CMP,dATP),nuclear
   CMP + DATP ⇌ CDP + DADP  (nucleus)
   Genes: Cmpk1

2. Cytidylate kinase (CMP,dGTP),nuclear
   CMP + DGTP ⇌ CDP + DGDP  (nucleus)
   Genes: Cmpk1

3. Cytidylate kinase (dCMP,CTP),nuclear
   CTP + DCMP ⇌ CDP + DCDP  (nucleus)
   Genes: Cmpk1

4. Cytidylate kinase (CMP),nuclear
   CMP + GTP ⇌ CDP + GDP  (nucleus)
   Genes: Cmpk1 or Ak9 or Ak5 or Ak8

5. Cytidylate kinase (CMP,CTP),nuclear
   CMP + CTP ⇌ 2 CDP  (nucleus)
   Genes: Cmpk1

6. Cytidylate kinase (CMP,UTP),nuclear
   CMP + UTP ⇌ CDP + UDP  (nucleus)
   Genes: Cmpk1

7. Cytidylate kinase (CMP,dCTP),nuclear
   CMP + DCTP ⇌ CDP + DCDP  (nucleus)
   Genes: Cmpk1

8. UMP kinase (CTP),nuclear
   CTP + UMP ⇌ CDP + UDP  (nucleus)
   Genes: Cmpk1

9. Cytidylate kinase (dCMP,dGTP),nuclear
   DCMP + DGTP ⇌ DCDP + DGDP  (nucleus)
   Genes: Cmpk1

10. Cytidylate kinase (dCMP,dCTP),nuclear
   DCMP + DCTP ⇌ 2 DCDP  (nucleus)
   Genes: Cmpk1

11. Cytidylate kinase (dCMP,dATP),nuclear
   DATP + DCMP ⇌ DADP + DCDP  (nucleus)
   Genes: Cmpk1

12. UMP kinase (dATP),nuclear
   DATP + UMP ⇌ DADP + UDP  (nucleus)
   Genes: Cmpk1

13. Cytidylate kinase (dCMP,CTP),nuclear
   DCMP + UTP ⇌ DCDP + UDP  (nucleus)
   Genes: Cmpk1

14. Cytidylate kinase (dCMP),nuclear, EC 2.7.4.13, 2.7.4.14, 2.7.4.25
   ATP + DCMP ⇌ ADP + DCDP  (nucleus)
   Genes: Cmpk1 or Ak9 or Ak6 or Ak8

15. Cytidylate kinase (dCMP,GTP),nuclear
   DCMP + GTP ⇌ DCDP + GDP  (nucleus)
   Genes: Cmpk1 or Ak5 or Ak8

16. UMP kinase (dCTP),nuclear
   DCTP + UMP ⇌ DCDP + UDP  (nucleus)
   Genes: Cmpk1

17. UMP kinase (dGTP),nuclear
   DGTP + UMP ⇌ DGDP + UDP  (nucleus)
   Genes: Cmpk1

18. Adenylate kinase (d form)
   DAMP + DATP ⇌ 2 DADP  (cytosol)
   Genes: Cmpk1

19. Cytidylate kinase (dCMP,dATP)
   DATP + DCMP ⇌ DADP + DCDP  (cytosol)
   Genes: Cmpk1

20. Cytidylate kinase (CMP,dATP)
   CMP + DATP ⇌ CDP + DADP  (cytosol)
   Genes: Cmpk1

21. Cytidylate kinase (CMP,dGTP)
   CMP + DGTP ⇌ CDP + DGDP  (cytosol)
   Genes: Cmpk1

22. Cytidylate kinase (CMP)(GTP)
   CMP + GTP ⇌ CDP + GDP  (cytosol)
   Genes: Cmpk1 or Ak9 or Ak5 or Ak7 or Ak8

23. Adenylate kinase
   CTP + DCMP ⇌ CDP + DCDP  (cytosol)
   Genes: Cmpk1

24. Adenylate kinase
   CMP + CTP ⇌ 2 CDP  (cytosol)
   Genes: Cmpk1

25. Cytidylate kinase (CMP,dCTP)
   CMP + DCTP ⇌ CDP + DCDP  (cytosol)
   Genes: Cmpk1

26. Cytidylate kinase (CMP,UTP)
   CMP + UTP ⇌ CDP + UDP  (cytosol)
   Genes: Cmpk1

27. UMP kinase (CTP)
   CTP + UMP ⇌ CDP + UDP  (cytosol)
   Genes: Cmpk1

28. Cytidylate kinase (dCMP,dGTP)
   DCMP + DGTP ⇌ DCDP + DGDP  (cytosol)
   Genes: Cmpk1

29. Cytidylate kinase (dCMP,dCTP)
   DCMP + DCTP ⇌ 2 DCDP  (cytosol)
   Genes: Cmpk1

30. Cytidylate kinase (dCMP,UTP)
   DCMP + UTP ⇌ DCDP + UDP  (cytosol)
   Genes: Cmpk1

31. Cytidylate kinase (dCMP)(GTP)
   DCMP + GTP ⇌ DCDP + GDP  (cytosol)
   Genes: Cmpk1 or Ak5 or Ak7 or Ak8

32. UMP kinase (dCTP)
   DCTP + UMP ⇌ DCDP + UDP  (cytosol)
   Genes: Cmpk1

33. Nucleoside-diphosphatase (dCDP), EC 3.6.1.6, 3.6.1.12
   DCDP + H2O → DCMP + H+ + Phosphate  (cytosol)

34. UMP kinase (dGTP)
   DGTP + UMP ⇌ DGDP + UDP  (cytosol)
   Genes: Cmpk1

35. UMP kinase (dATP)
   DATP + UMP ⇌ DADP + UDP  (cytosol)
   Genes: Cmpk1

36. Deoxyadenylate kinase (GTP)
   DAMP + GTP ⇌ DADP + GDP  (cytosol)
   Genes: Cmpk1

37. Adenosine monophosphate deaminase, EC 3.5.4.17, 3.5.4.6
   AMP + H2O + H+ → IMP + Ammonium  (cytosol)
   Genes: Ampd2 or Ampd1 or Ampd3

38. ATP diphosphohydrolase, EC 3.6.1.5
   ATP + 2 H2O → AMP + 2 H+ + 2 Phosphate  (extracellular space)
   Genes: Entpd3 or Entpd2 or Entpd5 or Entpd1 or Entpd6

39. ATP diphosphohydrolase, EC 3.6.1.5, 3.1.3.2, 3.6.1.9, 3.6.1.53, 3.6.1.15
   ADP + H2O → AMP + H+ + Phosphate  (extracellular space)
   Genes: Entpd3 or Entpd2 or Entpd5 or Entpd1 or Entpd6

40. Cytidine deaminase, nuclear, EC 3.5.4.5
   Cytidine + H2O + H+ → Ammonium + Uridine  (nucleus)
   Genes: Aicda

41. UMP kinase  nuclear, EC 2.7.4.4, 2.7.4.22, 2.7.4.14
   ATP + UMP ⇌ ADP + UDP  (nucleus)
   Genes: Cmpk1

42. DCTP diphosphatase, nuclear, EC 3.6.1.9, 3.6.1.12, 3.6.1.65
   DCTP + H2O → DCMP + H+ + Diphosphate  (nucleus)
   Genes: Dctpp1

43. DCTP diphosphatase, mitochondrial, EC 3.6.1.9, 3.6.1.12, 3.6.1.65
   DCTP + H2O → DCMP + H+ + Diphosphate  (mitochondria)
   Genes: Dctpp1

44. DTTP diphosphatase, nuclear, EC 3.6.1.19, 3.6.1.9
   DTTP + H2O → DTMP + H+ + Diphosphate  (nucleus)
   Genes: Dctpp1

45. DTTP diphosphatase, mitochondrial, EC 3.6.1.19, 3.6.1.9
   DTTP + H2O → DTMP + H+ + Diphosphate  (mitochondria)
   Genes: Dctpp1

46. Nucleoside-diphosphatase (IDP), extracellular, EC 3.6.1.6, 3.6.1.5, 3.6.1.64
   H2O + IDP → H+ + IMP + Phosphate  (extracellular space)
   Genes: Cant1

47. Nucleoside-diphosphatase (GDP), extracellular, EC 3.6.1.6, 3.6.1.5, 3.6.1.42
   GDP + H2O → GMP + H+ + Phosphate  (extracellular space)
   Genes: Cant1

48. Nucleoside-diphosphatase (UDP), extracellular, EC 3.6.1.6, 3.6.1.5, 3.1.3.2, 3.6.1.9
   H2O + UDP → H+ + Phosphate + UMP  (extracellular space)
   Genes: Cant1

49. 5'-nucleotidase (UMP), extracellular, EC 3.1.3.5
   H2O + UMP → Phosphate + Uridine  (extracellular space)

50. Nucleoside-diphosphatase (dUDP), EC 3.6.1.23
   DUDP + H2O → DUMP + H+ + Phosphate  (cytosol)

51. Nucleoside-diphosphatase (UTP), extracellular, EC 3.6.1.39, 3.6.1.5, 3.1.3.2, 3.6.1.15
   H2O + UTP → H+ + Phosphate + UDP  (extracellular space)
   Genes: Cant1

52. Nucleoside-diphosphate kinase (ATP dIDP), EC 2.7.4.6
   ATP + DIDP; 2'-deoxyinosine-5'-diphosphate(3-) ⇌ ADP + DITP(4-)  (cytosol)
   Genes: (LOC100765914 and LOC100765627) or Nme3 or Nme7 or Nme6 or Nme5 or Ak1 or Ak5 or Ak7 or Ak8 or Ak9 or Cmpk1

53. 5'-nucleotidase (CMP), extracellular, EC 3.1.3.5, 3.1.3.91
   CMP + H2O → Cytidine + Phosphate  (extracellular space)

54. Nucleoside-triphosphatase (GTP), EC 3.6.1.5, 3.6.5.5, 3.6.1.15, 3.6.5.3, 3.6.5.1, 3.6.5.2, 3.6.5.6, 3.6.5.4
   GTP + H2O → GDP + H+ + Phosphate  (extracellular space)
   Genes: Cant1 or Ntpcr

55. Sulfate adenylyltransferase, EC 2.7.7.4
   ATP + H+ + Sulfate → Adenosine 5'-phosphosulfate + Diphosphate  (cytosol)
   Genes: LOC100762413 or Papss2

56. UMP kinase (UTP)
   UMP + UTP ⇌ 2 UDP  (cytosol)
   Genes: Cmpk1

57. UMP kinase (UTP),nuclear
   UMP + UTP ⇌ 2 UDP  (nucleus)
   Genes: Cmpk1

58. UMP kinase (GTP)
   GTP + UMP ⇌ GDP + UDP  (cytosol)
   Genes: Cmpk1

59. UMP kinase (GTP),nuclear
   GTP + UMP ⇌ GDP + UDP  (nucleus)
   Genes: Cmpk1

60. Deoxyadenosine deaminase, extracellular, EC 3.5.4.4
   Deoxyadenosine + H2O + H+ → Deoxyinosine + Ammonium  (extracellular space)
   Genes: Ada

61. Deoxycytidine deaminase, nuclear, EC 3.5.4.5
   Deoxycytidine + H2O + H+ → Deoxyuridine + Ammonium  (nucleus)
   Genes: Aicda

62. Adenosine deaminase, extracellular, EC 3.5.4.4
   Adenosine + H2O + H+ → Inosine + Ammonium  (extracellular space)
   Genes: Ada

63. Adentylate kinase  GTP, EC 2.7.4.10, 2.7.4.4
   AMP + GTP ⇌ ADP + GDP  (mitochondria)
   Genes: Ak3

64. Nucleoside-diphosphatase (UDP), Golgi apparatus, EC 3.6.1.6, 3.6.1.5, 3.1.3.2, 3.6.1.9
   H2O + UDP → H+ + Phosphate + UMP  (golgi apparatus)
   Genes: Entpd4

65. Cytidine kinase (ATP), mitochondrial, EC 2.7.1.48, 2.7.1.213
   ATP + Cytidine → ADP + CMP + H+  (mitochondria)

66. Deoxyguanylate kinase (dGMP:dATP) (mitochondrial)
   DATP + DGMP ⇌ DADP + DGDP  (mitochondria)

67. Nucleoside-diphosphatase (UDP), endoplasmic reticulum, EC 3.6.1.6, 3.6.1.5, 3.1.3.2, 3.6.1.9
   H2O + UDP → H+ + Phosphate + UMP  (endoplasmic reticulum)

Genes: Cmpk1, Ampd2, Ampd1, Ampd3, Entpd3, Entpd2, Entpd5, Entpd1, Entpd6, Aicda, Ak9, Ak6, Ak8, Ak5, Ak7, Dctpp1, Cant1, LOC100765914, LOC100765627, Nme3, Nme7, Nme6, Nme5, Ak1, Ntpcr, LOC100762413, Papss2, Ada, Ak3, Entpd4

Subsystem: Nucleotides